Engineered pathway for fatty alcohol production in E
High production of fatty alcohols in Escherichia coli with fatty acid starvation. Yilan Liu, et al. Microb Cell Fact. 2016;15:129. PMC4964107, F1

Engineered pathway for fatty alcohol production in E. coli. The fatty alcohol synthesis flux from fatty acyl-ACP was enhanced by deletion of acyl-CoA thioesterases coupled with overexpression of fatty acyl-ACP reductase (FAR, green line). Competing pathways were blocked (red line) by deletion of lactic dehydrogenase (ldhA), phosphate acetyltransferase (pta) and acetate kinase (ackA)
